MIR6132 (Homo sapiens): relations recorded in Comparative Toxicogenomics Database

MIR6132 is affected by sodium arsenite [PMID 29207610].